Curated chemical-gene interactions, Comparative Toxicogenomics Database
Organism: Rattus norvegicus

The compound results in decreased lipidation of protein:
- Cd59b (PMID 27931811)

The compound results in increased mutagenesis of:
- Piga (PMID 22923490)

The compound results in decreased activity of protein:
- Txnrd1 (PMID 16085187)

Interactions in context:
- the compound inhibits the reaction [Tetrachlorodibenzodioxin results in increased activity of CYP1A1 protein] (PMID 18493746)
- the compound inhibits the reaction [Tetrachlorodibenzodioxin results in increased activity of CYP1A2 protein] (PMID 18493746)
- GSTA3 protein results in decreased susceptibility to the compound (PMID 10215608, 10830723, 8860835)
- GSTA5 protein results in decreased susceptibility to the compound (PMID 12076520)
- the compound results in increased mutagenesis of and results in decreased activity of PIGA protein (PMID 27931811)

Effects on cell and tissue processes:
- the compound results in decreased GPI anchor biosynthetic process, in Reticulocytes (PMID 27931811)

Compound: Melphalan (MeSH D008558)
